FGB
Organism: Homo sapiens
Identifier: P02675
Protein name: Fibrinogen beta chain

Regulation collected from pathway and interaction resources:
F2 (Prothrombin) activates FGB [HINT, Wang; PMID 16533041]
ITGA2B+ITGB3 complex activates FGB [SIGNOR; PMID 16418530]
MMP13 (Collagenase 3) inhibits FGB [SIGNOR; PMID 10930399]
FOXM1 (Forkhead box protein M1) represses transcription of FGB [TRRUST, DoRothEA confidence D; PMID 15737987]
hsa-miR-29a-3p targets the mRNA of FGB [miRTarBase; PMID 20570858]
hsa-miR-29b targets the mRNA of FGB [miRTarBase; PMID 20570858]
hsa-miR-29c targets the mRNA of FGB [miRTarBase; PMID 20570858]
hsa-miR-409-3p targets the mRNA of FGB [miRTarBase; PMID 20570858]
Cleavage at Arg124 by MMP13 [SIGNOR; PMID 10930399]
Binding partners, no direction known: CALR [DIP, HPRD; PMID 7592883]; FBLN1 [HPRD, SPIKE; PMID 7642629, 16713569]; FGA [HINT, HPRD, Lit-BM-17, SPIKE, Wang; PMID 10074346, 12356313, 12501189, 14992584, 14992585, 16533041, 16689770, 17115691, 17411074, 17688324, 18642883, 19075185, 19296670, 19588915, 19650644, 21475196, 9333233, 9628725, 17145710]; FGG [HINT, HPRD, Wang; PMID 10074346, 12356313, 12501189, 14992584, 14992585, 16533041, 16689770, 17115691, 17411074, 17688324, 18642883, 19075185, 19296670, 19588915, 19650644, 21475196, 9333233, 9628725]; SERPINA5 [HINT, HPRD; PMID 8148485, 8384496]

Intercellular roles and location: ecm, extracellular, intracellular, receptor, secreted